NACHT, LRR and PYD domains-containing protein 5
KEGG ortholog K22626
Symbol: NLRP5

Diseases:
  Oocyte/zygote/embryo maturation arrest (H01897)

Functional classification:
  KEGG Orthology (KO) > Brite Hierarchies > Protein families: signaling and cellular processes > Cytoskeleton proteins
  KEGG Orthology (KO) > Brite Hierarchies > Protein families: signaling and cellular processes > Pattern recognition receptors
  Cytoskeleton proteins > Eukaryotic cytoskeleton proteins > Actin filaments / Microfilaments > Actin-binding proteins > ADF / Cofilin > SCMC complex
  Pattern recognition receptors > Cytoplasmic pattern recognition receptors > NOD-like receptors

Genes in model organisms:
  Homo sapiens (human): NLRP5
  Mus musculus (house mouse): Nlrp5

References:
  Tong ZB et al. A human homologue of mouse Mater, a maternal effect gene essential for early embryonic development. Hum Reprod 17:903-11 (2002) doi:10.1093/humrep/17.4.903
